Reaction: H(+) (MNXM1) [side 1] + ADP (MNXM40333) [side 1] + trans-2-pentadecenoic acid (MNXM733008) [side 2] + phosphate (MNXM9) [side 1] = ATP (MNXM3) [side 1] + trans-2-pentadecenoic acid (MNXM733008) [side 1] + H2O (WATER) [side 1]
Mass and charge balanced. Transport between compartments.

The same reaction in each source database:
- BiGG: ADP C10H12N5O10P2 [cytosol] + H+ [cytosol] + Phosphate [cytosol] + Trans-Delta-2-Heptadecanoic Acid [extracellular] = ATP C10H12N5O13P3 [cytosol] + H2O H2O [cytosol] + Trans-Delta-2-Heptadecanoic Acid [cytosol]
- VMH: Water [cytosol] + ATP [cytosol] + Trans-Delta-2-Heptadecanoic Acid [cytosol] => h [cytosol] + ADP [cytosol] + hydrogenphosphate [cytosol] + Trans-Delta-2-Heptadecanoic Acid [extracellular]

Names: Transport of Trans-Delta-2-Heptadecanoic Acid, Extracellular

Source identifiers: BiGG HPDECEte, VMH HPDECEte
MetaNetX MNXR158921
